Candidate Homo sapiens genes, from OCR of the figure and alias matching: GSTM1, GSTM2, GSTA5, GSTM5, GSTA2, GSTT2B, GSTO1, GSTP1, GSTK1, GSTM4, GSTO2, KEAP1, GSTM3, GSTA1, GSTA3, PARK7, GSTT2, NFKB1, GSTA4, GSTZ1

Caption: D2R decreases reactive oxygen species (ROS) production in the kidney by increasing the expressions of HO-2, PON2, and DJ-1 and inhibiting NFκB activity (NFκB increases NQO1 expression). Nrf2 transcription and activity are increased by oxidative stress. Oxidation of cysteine SH groups of KEAP 1 by ROS releases Nrf2 allowing its translocation into the nucleus where it binds to antioxidant response element (ARE), increasing the expression of antioxidant proteins such as NQO1, GST, and its own (Nrf2) expression. DJ-1 prevents the ubiquitination of Nrf2 and therefore, its degradation.
Paper: ROLE OF NRF2 IN THE OXIDATIVE STRESS-DEPENDENT HYPERTENSION ASSOCIATED WITH THE DEPLETION OF DJ-1. Santiago Cuevas, et al. Hypertension. ;65(6):1251-1257. PMC4433423, F6
Pathway figure: ROLE OF NRF2 IN THE OXIDATIVE STRESS-DEPENDENT HYPERTENSION ASSOCIATED WITH THE DEPLETION OF DJ-1
